Target: COMMD1
Organism: Homo sapiens
Identifier: Q8N668
Protein name: COMM domain-containing protein 1

Regulation collected from pathway and interaction resources:
- XIAP (E3 ubiquitin-protein ligase XIAP) inhibits COMMD1 [BioGRID, Cui2007, HINT, HPRD, InnateDB, Wang; PMID 18795889, 14685242, 14685266]
- CLU (Clusterin) inhibits COMMD1 [Lit-BM-17, SIGNOR; PMID 20068069, 22130675]
- BTRC+CUL1+SKP1 complex inhibits COMMD1 [SIGNOR; PMID 20068069]
- AR (Androgen receptor) regulates transcription of COMMD1 [HTRIdb; PMID 20610535]
- Binding partners, no direction known: ATP7B [HINT, IntAct; PMID 12968035, 17919502]; CCDC22 [HINT, IntAct; PMID 23563313, 25355947, 26496610, 29778605, 33961781, 35271311, 37172566, 38459129]; CCDC93 [HINT, IntAct; PMID 25355947, 26496610, 33961781, 35271311, 37172566]; COMMD10 [HINT, HPRD, IntAct, SPIKE; PMID 15799966, 33961781, 35271311, 37172566]; COMMD2 [HINT, HPRD, IntAct, SPIKE; PMID 15799966, 33961781, 35271311, 37172566]; COMMD3 [HINT, HPRD, IntAct, SPIKE; PMID 15799966, 30833792, 33961781, 37172566]; COMMD4 [HINT, HPRD, IntAct; PMID 15799966, 33961781, 35271311, 37172566, 38459129]; COMMD5 [HINT, HPRD, IntAct, SPIKE; PMID 15799966, 33961781, 35271311, 37172566]; COMMD6 [HINT, HPRD, HuRI, IntAct, Lit-BM-17; PMID 15799966, 16573520, 23563313, 33961781, 35271311, 37172566, 38459129, 25416956, 32296183]; COMMD7 [HINT, HPRD, IntAct, SPIKE; PMID 15799966, 33961781, 35271311, 37172566, 38459129]; COMMD8 [HINT, HPRD, IntAct; PMID 15799966, 23563313, 33961781, 35271311, 37172566, 38459129]; CUL1 [BioGRID, HINT, HPRD, InnateDB; PMID 27677741, 14685242, 21778237]; CUL2 [HINT, HPRD, IntAct, SPIKE; PMID 17183367, 19339690, 21778237, 23563313]; ELOC [HINT, SPIKE; PMID 17183367, 23563313]; NFKBIA [BioGRID, CancerCellMap, HPRD, InnateDB, NetPath, SPIKE, Wang; PMID 14685242]; RELA [BioGRID, CancerCellMap, HINT, HPRD, InnateDB, IntAct, NetPath, SPIKE; PMID 20048074, 14685242, 15799966, 17183367]; SCNN1D [HINT, Lit-BM-17, SPIKE; PMID 14645214, 21741370]; SOCS1 [HPRD, SPIKE; PMID 17183367]; VPS35L [HINT, IntAct; PMID 25355947, 33961781, 35271311, 37172566]

Intercellular roles and location: extracellular, intracellular